# dksA (RNA polymerase-binding transcription factor DksA, dksA, UniProt P0ABS1)

Organism: Escherichia coli K-12

## Function
Transcription factor that acts by binding directly to the RNA polymerase (RNAP). Required for negative regulation of rRNA expression and positive regulation of several amino acid biosynthesis promoters. Also required for regulation of fis expression. Binding to RNAP disrupts interaction of RNAP with DNA, inhibits formation of initiation complexes, and amplifies effects of ppGpp and the initiating NTP on rRNA transcription. Inhibits transcript elongation, exonucleolytic RNA cleavage and pyrophosphorolysis, and increases intrinsic termination. Also involved, with RecN, in repair of DNA double-strand breaks.

## Reactions it takes part in
Guanosine 3',5'-bis(diphosphate) + dksA => DksA-ppGpp